Pathway figure: Advances in the Identification of Quantitative Trait Loci and Genes Involved in Seed Vigor in Rice
Paper: Advances in the Identification of Quantitative Trait Loci and Genes Involved in Seed Vigor in Rice. Jia Zhao, et al. Front Plant Sci. 2021;12:659307. PMC8316977, F2

Caption: The regulatory genes involved in seed deterioration during seed storage in rice. Most of the genes, such as OsLOX2/LOX3, OsALDH7, AKR1, and OsPLDα1/α3, regulate seed deterioration mainly through lipid peroxidation. Rice OsPIMT1, osa-miR164c/168a, Os4BGlu14, and OsGH3-2 regulate seed deterioration involved in the information of protein iso-aspartyl residues, membrane integrity, primary metabolism, and ABA pathway, respectively. Arrows and lines with slanted dashes indicate positive and negative effects, respectively. osa-miR164c/168a, microRNAs; OsLOX2/LOX3, lipoxygenase 2/3; OsALDH7, aldehyde dehydrogenases; AKR1, aldo-ketoreductase; OsPLDα1/α3, phospholipase D; OsPIMT1, protein–lisoaspartyl methyltransferase; Os4BGlu14, a monolignol β-glucosidase; OsGH3-2, indole-3-acetic acid (IAA)–amido synthetase gene GRETCHEN HAGEN3-2.
